Reaction: O-[S-(3Z-docosenoylpantetheine)-4'-phosphoryl]-L-serine residue (MNXM11089) + Malonyl-acyl-carrierprotein- (MNXM731940) = O-[S-3-oxo-(5Z-tetracosenoylpantetheine)-4'-phosphoryl]-L-serine residue (MNXM11091) + CO2 (MNXM13) + Holo-ACP-Synthases (MNXM527166)
Not balanced or not checked.
Compounds:
- O-[S-(3Z-docosenoylpantetheine)-4'-phosphoryl]-L-serine residue (MNXM11089; chebi:87852), C36H65N3O9PS*2, charge -1, SMILES [*]N[C@@H](COP(=O)([O-])OCC(C)(C)[C@@H](O)C(=O)NCCC(=O)NCCSC(=O)C/C=C\CCCCCCCCCCCCCCCCCC)C([*])=O
- Malonyl-acyl-carrierprotein- (MNXM731940; seedM:cpd11492)
- O-[S-3-oxo-(5Z-tetracosenoylpantetheine)-4'-phosphoryl]-L-serine residue (MNXM11091; chebi:87853), C38H67N3O10PS*2, charge -1, SMILES [*]N[C@@H](COP(=O)([O-])OCC(C)(C)[C@@H](O)C(=O)NCCC(=O)NCCSC(=O)CC(=O)C/C=C\CCCCCCCCCCCCCCCCCC)C([*])=O
- CO2 (MNXM13; chebi:16526), CO2, charge 0, SMILES O=C=O
- Holo-ACP-Synthases (MNXM527166; seedM:cpd27255)

The same reaction in each source database:
- ModelSEED: Malonyl-acyl-carrierprotein- + a cis-docos-3-enoyl-[acp] = CO2 + Holo-ACP-Synthases + a cis-delta5-3-oxo-C24:1-[acp]

Names: cis-delta5-3-oxo-C24:1-[acyl-carrier protein] synthase; RXN1G-26.c; RXN1G-26.e; beta-ketoacyl-[acyl-carrier-protein] synthase I
EC numbers: 2.3.1.41 (beta-ketoacyl-[acyl-carrier-protein] synthase I)
Source identifiers: ModelSEED rxn26599, ModelSEED rxn38593
MetaNetX MNXR177818
